Ortholog: aromatic desulfoglucosinolate sulfotransferase
KEGG ortholog K11821
Symbol: ST5A, SOT16
EC: 2.8.2.24

## Reactions catalysed
3'-Phosphoadenylyl sulfate + Desulfoglucotropeolin <=> Adenosine 3',5'-bisphosphate + Glucotropaeolin (R03214)
Indolylmethyl-desulfoglucosinolate + 3'-Phosphoadenylyl sulfate <=> Glucobrassicin + Adenosine 3',5'-bisphosphate (R08167)
p-Hydroxybenzyldesulphoglucosinolate + 3'-Phosphoadenylyl sulfate <=> Sinalbin + Adenosine 3',5'-bisphosphate (R08662)
3-Methylthiopropyl-desulfoglucosinolate + 3'-Phosphoadenylyl sulfate <=> Glucoiberverin + Adenosine 3',5'-bisphosphate (R08669)
4-Methylthiobutyl-desulfoglucosinolate + 3'-Phosphoadenylyl sulfate <=> Glucoerucin + Adenosine 3',5'-bisphosphate (R08671)

## Pathways
Glucosinolate biosynthesis (map00966)
Metabolic pathways (map01100)
Biosynthesis of secondary metabolites (map01110)
2-Oxocarboxylic acid metabolism (map01210)

## Modules
Glucosinolate biosynthesis, tryptophan => glucobrassicin (M00370)

## Functional classification
Enzymes > 2. Transferases > 2.8  Transferring sulfur-containing groups > 2.8.2  Sulfotransferases > 2.8.2.24  aromatic desulfoglucosinolate sulfotransferase

## Genes in model organisms
Arabidopsis thaliana (thale cress): SOT16

## Cross-references
GO: 0047364

## References
Klein M and Papenbrock J. Kinetics and substrate specificities of desulfo-glucosinolate sulfotransferases in Arabidopsis thaliana. Physiol Plant 135:140-9 (2009) doi:10.1111/j.1399-3054.2008.01182.x
Klein M et al. The three desulfoglucosinolate sulfotransferase proteins in Arabidopsis have different substrate specificities and are differentially expressed. FEBS J 273:122-36 (2006) doi:10.1111/j.1742-4658.2005.05048.x
